# CHRNB3
Organism: Homo sapiens

Complexes listed under this subunit:
- AcetylcholineReceptor_a2b3: CHRNB3, CHRNA2 [CellPhoneDB]